Organism: Mastigamoeba balamuthi (Phreatamoeba balamuthi)

Sub-pathway: D-glyceraldehyde 3-phosphate and glycerone phosphate from D-glucose
Step 3 of 4: Pyrophosphate--fructose 6-phosphate 1-phosphotransferase, UniProt Q9NGP6, EC 2.7.1.90
  beta-D-fructose 6-phosphate + diphosphate = beta-D-fructose 1,6-bisphosphate + phosphate + H(+) [RHEA:13613]
  Cofactors: Mg(2+)
  Regulation: Non-allosteric.
  Location: Cytoplasm
  Evidence for the pathway: by sequence model

Sub-pathway: pyruvate from D-glyceraldehyde 3-phosphate
Step 1 of 5: Glyceraldehyde-3-phosphate dehydrogenase, gene GAPD, UniProt Q9N655, EC 1.2.1.12
  D-glyceraldehyde 3-phosphate + phosphate + NAD(+) = (2R)-3-phospho-glyceroyl phosphate + NADH + H(+) [RHEA:10300]
  Location: Cytoplasm
Step 4 of 5: Enolase, gene ENOL, UniProt Q9U615, EC 4.2.1.11
  (2R)-2-phosphoglycerate = phosphoenolpyruvate + H2O [RHEA:10164]
  Cofactors: Mg(2+)
  Location: Cytoplasm

Pathway: glycolysis (carbohydrate degradation) in Mastigamoeba balamuthi (Phreatamoeba balamuthi).
